2-Oxo-glutaric acid + L-O-Phospho-serine = L-Glutamic acid + 3-Phospho-hydroxy-pyruvic acid ( Glycine and Serine metabolism )
Source: INOH, through Pathway Commons. Organism: Homo sapiens.
These relations were computed from reaction records, so a cited paper may support only one of the underlying steps. Where INOH names a whole class, such as kinases, every member is listed, tested or not.

Binary relations derived from the pathway's reactions:
Each of 2-Oxo-glutaric acid, 3-Phospho-hydroxy-pyruvic acid, O-phospho-L-serine, L-glutamic acid is consumed under control of PSAT1.
Each of 2-Oxo-glutaric acid, O-phospho-L-serine is used to produce 3-Phospho-hydroxy-pyruvic acid, L-glutamic acid.
Each of 3-Phospho-hydroxy-pyruvic acid, L-glutamic acid is used to produce 2-Oxo-glutaric acid, O-phospho-L-serine.
PSAT1 controls production of 2-Oxo-glutaric acid, 3-Phospho-hydroxy-pyruvic acid, L-glutamic acid; O-phospho-L-serine [PMID 12633500].
2-Oxo-glutaric acid reacts with O-phospho-L-serine.
3-Phospho-hydroxy-pyruvic acid reacts with L-glutamic acid.

Genes (1): PSAT1
Small molecules (4): 2-Oxo-glutaric acid; 3-Phospho-hydroxy-pyruvic acid; L-glutamic acid; O-phospho-L-serine